Curated chemical-gene interactions, Comparative Toxicogenomics Database
Organism: Homo sapiens

The compound results in decreased expression of mRNA:
- ABR, ARAP1, ARAP3, ARHGAP1, ARHGAP22, ARHGAP23, ARHGAP33, ARHGAP39, ARHGDIA, ARHGEF1, ARHGEF11, ARHGEF15, ARHGEF17, ARHGEF2, ARHGEF40, BCR, CDC42EP1, CDC42EP2, CDC42EP5, GMIP, MAP3K11, MYO9B, PIK3R2, PKN3, PLD1, PLEKHG2, PLEKHG3, PLEKHG4, PLEKHG5, PLXNA1, PREX2, RHOBTB1, SCRIB, SYDE1, WDR81 (PMID 40300100)

The compound results in increased expression of mRNA:
- ARHGAP45, HSP90AA1, HSP90AB1, HSP90B1, HSP90B2P, HSPA1A, HSPA1B, HSPA6, HSPA7, SYDE2 (PMID 40300100)
- FOS, JUN (PMID 9111208)

The compound results in increased cleavage of protein:
- CASP3, CASP7, CASP9 (PMID 34624356)

The compound results in increased expression of protein:
- BAX (PMID 34624356)
- JUN (PMID 9111208)

Interactions in context:
- AKR7A2 protein results in decreased susceptibility to the compound (PMID 22001351)

Effects on cell and tissue processes:
- the compound results in increased extracellular microvesicle biogenesis, in Aorta, Endothelial Cells, Cell-Derived Microparticles (PMID 34624356)

Compound: muconaldehyde (MeSH C034476)
